Automatic matches of the figure's words to Mus musculus gene names (unchecked): oh, Spt, Des

Caption: Sphingolipid biosynthetic pathway. A, l-Ser and palmitoyl-CoA are condensed by SPT to form 3-keto-sphinganine, which is reduced to SA. Then, SA is N-acylated to form DHCer and desaturated to form Cer. In addition, Cer is converted to SO and subsequently phosphorylated to generate sphingosine 1-phosphate (S1P) by the degradative pathway. B, sphingoid bases generated by SPT, which uses not only l-Ser but also l-Ala or Gly as a substrate and synthesizes atypical doxSLs. Because of the lack of the C1 hydroxyl group, doxSLs can neither be converted to complex sphingolipids nor degraded by the degradative pathway.
Paper: l-Serine Deficiency Elicits Intracellular Accumulation of Cytotoxic Deoxysphingolipids and Lipid Body Formation. Kayoko Esaki, et al. J Biol Chem. 2015 Jun 5;290(23):14595-14609. PMC4505526, F1
Pathway figure: Sphingolipid biosynthetic pathway
